TJP3: innate immunity interactions
Curated in InnateDB. Organism: Homo sapiens.

- TJP3 physically interacts with Zeb2 (physical interaction; TJP3 dna). chromatin immunoprecipitation assays, epithelial cell, colorectal adenocarcinoma cell line, PMID 16314317